A KEGG ortholog group

Name of this ortholog: Kv channel-interacting protein
KEGG ortholog K23855
Symbol: KCNIP

Genes in model organisms:
  Homo sapiens (human): KCNIP3, KCNIP2, KCNIP1, KCNIP4
  Drosophila melanogaster (fruit fly): CG5890
  Rattus norvegicus (rat): Kcnip4, Kcnip2, Kcnip1, Kcnip3
